PLK2: pathway-derived functional interactions
Reactome functional interaction network. Organism: Homo sapiens.

PLK2 acts on [catalysis] ADAM17, CPAP, NPM1.
PLK2 is acted on by [expression control] SMC3.